MNXR200261: reaction in the MetaNetX namespace

Reaction: acetyl-[CorC acyl-carrier protein] (MNXM1562674) + [CorK polyketide synthase] intermediate IV (MNXM1562809) + H2O (WATER) = a holo [CorC acyl-carrier protein] (MNXM1562800) + [CorK polyketide synthase] intermediate V (MNXM1562810) + H(+) (MNXM1)
Mass and charge balanced.
Compounds:
- acetyl-[CorC acyl-carrier protein] (MNXM1562674; metacycM:Acetyl-CorC), C16H27N3O9PS*2, charge -1, SMILES [*]N[C@@H](COP(=O)([O-])OCC(C)(C)[C@@H](O)C(=O)NCCC(=O)NCCSC(C)=O)C([*])=O
- [CorK polyketide synthase] intermediate IV (MNXM1562809; metacycM:CorK-Intermediate-IV), C22H35N3O10PS*2, charge -1, SMILES [*]N[C@@H](COP(=O)([O-])OCC(C)(C)[C@@H](O)C(=O)NCCC(=O)NCCSC(=O)CC(=O)CC/C=C/C)C([*])=O
- H2O (WATER; mnx:WATER), H2O, charge 0, SMILES [H]O[H]
- a holo [CorC acyl-carrier protein] (MNXM1562800; metacycM:CorC-ACP), C14H25N3O8PS*2, charge -1, SMILES [*]N[C@@H](COP(=O)([O-])OCC(C)(C)[C@@H](O)C(=O)NCCC(=O)NCCS)C([*])=O
- [CorK polyketide synthase] intermediate V (MNXM1562810; metacycM:CorK-Intermediate-V), C24H38N3O12PS*2, charge -2, SMILES [*]N[C@@H](COP(=O)([O-])OCC(C)(C)[C@@H](O)C(=O)NCCC(=O)NCCSC(=O)CC(O)(CC/C=C/C)CC(=O)[O-])C([*])=O
- H(+) (MNXM1; mnx:PROTON), H, charge 1, SMILES [H+]
EC numbers: 2.3.3.g

The same reaction in each source database:
- MetaCyc RXN-23755: acetyl-[CorC acyl-carrier protein] + [CorK polyketide synthase] intermediate IV + H2O => [CorK polyketide synthase] intermediate V + a holo [CorC acyl-carrier protein] + H+
